Data on one enzyme class from the literature (BRENDA)

Natural substrates and products:
- (2S)-3-(1H-indol-3-yl)-2-isocyanopropanoate + 2-oxoglutarate + O2 -> 3-[(E)-2-isocyanoethenyl]-1H-indole + succinate + 2 CO2 + H2O; uncultured organism [Brady 2005a]

Substrates and products:
- enzyme initiates stereoselective olefination via a benzylic C-H bond activation by an Fe(IV)-oxo intermediate, and the reaction likely proceeds through a radical- or carbocation-induced decarboxylation to complete C=C bond installation; uncultured organism [Huang 2018]
- (2S)-3-(1H-indol-3-yl)-2-isocyanopropanoate + 2-oxoglutarate + O2 -> 3-[(E)-2-isocyanoethenyl]-1H-indole + succinate + 2 CO2 + H2O; uncultured organism [Brady 2005b, Huang 2018]

Function:
- physiological function (presence of isonitrile synthase IsnA and IsnB alone are sufficient to generate 3-[(E)-2-isocyanoethenyl]-1H-indole from L-Trp and ribulose 5-phosphate. The origin of the isocyanide carbon atom in 3-[(E)-2-isocyanoethenyl]-1H-indole is the C2 atom of ribulose 5-phosphate, or a tautomerically equivalent sugar); uncultured organism [Brady 2005a]
- physiological function (presence of isonitrile synthase IsnA and IsnB is necessary and sufficient to generate 3-[(E)-2-isocyanoethenyl]-1H-indole from L-Trp and ribulose 5-phosphate. The isocyanide group in (2S)-3-(1H-indol-3-yl)-2-isocyanopropanoate is formed in a single enzymatic step on IsnA and the isocyanide-containing intermediate is oxidatively decarboxylated by IsnB to give 3-[(E)-2-isocyanoethenyl]-1H-indole. Both the nitrogen atoms in 3-[(E)-2-isocyanoethenyl]-1H-indole, including the isocyanide nitrogen atom, are derived from tryptophan); uncultured organism [Brady 2005b]

Cloning:
- expression in Escherichia coli; uncultured organism [Brady 2005a]

Enzyme: EC 1.14.20.12: 3-[(E)-2-isocyanoethenyl]-1H-indole synthase.
Synonyms: isnB
MetaCyc pathways: 3-[(E)-2-isocyanoethenyl]-1H-indole biosynthesis
Protein:
- isnB (Q108L2); uncultured organism [Brady 2005a, Brady 2005b, Huang 2018]
Names used:
- isnB; uncultured organism [Brady 2005a, Brady 2005b, Huang 2018]

References:
[Brady 2005a] Brady, S.; Clardy, J. Systematic investigation of the Escherichia coli metabolome for the biosynthetic origin of an isocyanide carbon atom (2005), Angew. Chem. Int. Ed. Engl., 44, 7045-7048 .
[Brady 2005b] Brady, S.; Clardy, J. Cloning and heterologous expression of isocyanide biosynthetic genes from environmental DNA (2005), Angew. Chem. Int. Ed. Engl., 44, 7063-7065 .
[Huang 2018] Huang, J.L.; Tang, Y.; Yu, C.P.; Sanyal, D.; Jia, X.; Liu, X.; Guo, Y.; Chang, W.C. Mechanistic investigation of oxidative decarboxylation catalyzed by two iron(II)- and 2-oxoglutarate-dependent enzymes (2018), Biochemistry, 57, 1838-1841 .